SynGO synapse annotation of Gda
Organism: Rattus norvegicus
Type: Gene Ontology causal activity model
Rationale: Figure 4,5: GDA (p51-nedasin) interacts with DLG3 (SAP102) in pulldown assays using fusion proteins expressed in COS-7 cells. Various sequence variants/mutants are used as controls, identifying the binding site for DLG3 (PDZ1 and/or PDZ2). Figure 6C: The same interaction was found in endogenous pulldowns from adult rat brain (crude cytosol). Figure 7: co-localization of both proteins was observed in (low resolution) confocal imaging of normal human neural progenitor cells at 21 days in culture.. Experimental description: "Crude cytosolic fraction of adult rat brain was immunoprecipitated with rabbit anti-nedasin antibody" "We identified a 2,040-bp cDNA that contains one large open reading frame encoding a polypeptide of 454 amino acids (GenBankTMaccession number AF019638)." "An antibody against the C-terminal region of nedasin was raised by the subcutaneous immunization of a rabbit with a synthetic peptide (RNIEEVYVGGKQVVPFSSSV) coupled to the keyhole limpet hemocyanin."

Annotated activities:
1. activity of Gda [PMID 10542258]
   occurs in: postsynapse [PMID 10542258]

Gene products: Gda